MNXR170749: reaction in the MetaNetX namespace

Reaction: UDP + a globoside Gb3Cer + H(+) = UDP-alpha-D-galactose + a beta-D-galactosyl-(1->4)-beta-D-glucosyl-(1<->1)-ceramide
Mass and charge balanced.
Compounds:
- UDP (MNXM1102128; chebi:58223), C9H11N2O12P2, charge -3, SMILES O=C1C=CN([C@@H]2O[C@H](COP(=O)([O-])OP(=O)([O-])[O-])[C@@H](O)[C@H]2O)C(=O)N1
- a globoside Gb3Cer (MNXM1371198; chebi:88154), C22H37NO18*2, charge 0, SMILES [*]C(=O)N[C@@H](CO[C@@H]1O[C@H](CO)[C@@H](O[C@@H]2O[C@H](CO)[C@H](O[C@H]3O[C@H](CO)[C@H](O)[C@H](O)[C@H]3O)[C@H](O)[C@H]2O)[C@H](O)[C@H]1O)[C@@H]([*])O
- H(+) (MNXM1; mnx:PROTON), H, charge 1, SMILES [H+]
- UDP-alpha-D-galactose (MNXM1104754; chebi:66914), C15H22N2O17P2, charge -2, SMILES O=C1C=CN([C@@H]2O[C@H](COP(=O)([O-])OP(=O)([O-])O[C@H]3O[C@H](CO)[C@H](O)[C@H](O)[C@H]3O)[C@@H](O)[C@H]2O)C(=O)N1
- a beta-D-galactosyl-(1->4)-beta-D-glucosyl-(1<->1)-ceramide (MNXM732110; chebi:79208), C16H27NO13*2, charge 0, SMILES [*]C(=O)N[C@@H](CO[C@@H]1O[C@H](CO)[C@@H](O[C@@H]2O[C@H](CO)[C@H](O)[C@H](O)[C@H]2O)[C@H](O)[C@H]1O)[C@@H]([*])O

The same reaction in each source database:
- Rhea 56572: a beta-D-galactosyl-(1->4)-beta-D-glucosyl-(1<->1)-ceramide + UDP-alpha-D-galactose = a globoside Gb3Cer + UDP + H(+)
